Causal activity model. Organism: Homo sapiens.

1. neuropeptide activity, enabled by NMU [direct assay: PMID 15331768]
   input: NMUR1 [PMID 15331768]
   occurs in: extracellular region [PMID 15331768]
   part of: phospholipase C-activating G protein-coupled receptor signaling pathway [PMID 15331768]
   directly positively regulates (+) step 2 (NMUR2 G protein-coupled receptor activity) [direct assay: PMID 15331768]

2. G protein-coupled receptor activity, enabled by NMUR2 [direct assay: PMID 15331768]
   input: GNA11 [PMID 15331768]
   occurs in: plasma membrane [PMID 15331768]
   part of: phospholipase C-activating G protein-coupled receptor signaling pathway [PMID 15331768]
   directly positively regulates (+) step 3 (GNAQ G protein activity) [direct assay: PMID 15331768]

3. G protein activity, enabled by GNAQ [direct assay: PMID 15331768]
   input: PLCD1 [PMID 15331768]
   occurs in: cytoplasmic side of plasma membrane [PMID 18703424]
   part of: phospholipase C-activating G protein-coupled receptor signaling pathway [PMID 15331768]
   directly positively regulates (+) step 4 (PLCD1 phosphatidylinositol-4,5-bisphosphate phospholipase C activity) [direct assay: PMID 15331768]

4. phosphatidylinositol-4,5-bisphosphate phospholipase C activity, enabled by PLCD1 [direct assay: PMID 15331768]
   occurs in: cytoplasmic side of plasma membrane [PMID 15331768]
   output: 1D-myo-inositol 1,4,5-trisphosphate(6-) [PMID 15331768]
   part of: phospholipase C-activating G protein-coupled receptor signaling pathway [PMID 15331768]

Gene products: GNA11, GNAQ, NMU, NMUR1, NMUR2, PLCD1

Model: NMUR2-mediated signaling via G-alpha-q (phospholipase c-activating, IP3) following NMU-25 binding (Human).